Type: chemical
Organism: Homo sapiens

Targets:
1. [this chemical] down-regulates the activity of TOP2A by chemical inhibition. PMID 18258442

Regulator: 2-(Decan-2-ylamino)ethyl 4-aminobenzoate
Identifier: CID:50729